Fulvestrant (part 3 of 19)
Homo sapiens, Comparative Toxicogenomics Database, MeSH D000077267

- Fulvestrant promotes the reaction [2-(1H-indazol-4-yl)-6-(4-methanesulfonylpiperazin-1-ylmethyl)-4-morpholin-4-ylthieno(3,2-d)pyrimidine inhibits the reaction [N-(2,3-dichloro-4-hydroxyphenyl)-1-methylcyclohexanecarboxamide results in increased expression of BIRC5 protein]] (PMID 33484789)
- [bisphenol A co-treated with Fulvestrant] results in decreased methylation of BKGD gene (PMID 31601247)
- Fulvestrant inhibits the reaction [bisphenol A results in increased expression of BLM mRNA] (PMID 17268063)
- Fulvestrant inhibits the reaction [Estradiol results in increased expression of BLM mRNA] (PMID 17268063)
- [bisphenol A co-treated with Fulvestrant] results in decreased methylation of BLTP2 gene (PMID 31601247)
- [bisphenol A co-treated with Fulvestrant] results in increased methylation of BLTP3A gene (PMID 31601247)
- [bisphenol A co-treated with Fulvestrant] results in increased methylation of BLVRA gene (PMID 31601247)
- [bisphenol A co-treated with Fulvestrant] results in increased methylation of BMAL2 gene (PMID 31601247)
- [bisphenol A co-treated with Fulvestrant] results in increased methylation of BMERB1 gene (PMID 31601247)
- Fulvestrant inhibits the reaction [Resveratrol promotes the reaction [ESR1 protein binds to BMP2 promoter]] (PMID 17513867)
- Fulvestrant inhibits the reaction [Resveratrol results in increased expression of BMP2 mRNA] (PMID 17513867)
- [bisphenol S co-treated with Fulvestrant] results in decreased methylation of BMP3 gene (PMID 31601247)
- Cadmium inhibits the reaction [Fulvestrant results in increased expression of BMP4 mRNA] (PMID 31646340)
- Fulvestrant inhibits the reaction [Cadmium results in increased expression of BMP4 mRNA] (PMID 31646340)
- [bisphenol F co-treated with Fulvestrant] results in increased methylation of BMPER gene (PMID 31601247)
- [bisphenol A co-treated with Fulvestrant] results in decreased methylation of BMPR1A gene (PMID 31601247)
- [bisphenol F co-treated with Fulvestrant] results in increased methylation of BMPR1B gene (PMID 31601247)
- [bisphenol F co-treated with Fulvestrant] results in decreased methylation of BNC1 gene (PMID 31601247)
- [bisphenol A co-treated with Fulvestrant] results in increased methylation of BNC2 gene (PMID 31601247)
- [bisphenol F co-treated with Fulvestrant] results in decreased methylation of BNC2 gene (PMID 31601247)
- [bisphenol S co-treated with Fulvestrant] results in decreased methylation of BOLL gene (PMID 31601247)
- [bisphenol A co-treated with Fulvestrant] results in decreased methylation of BOP1 gene (PMID 31601247)
- [bisphenol A co-treated with Fulvestrant] results in decreased methylation of BPIFB6 gene (PMID 31601247)
- [bisphenol F co-treated with Fulvestrant] results in decreased methylation of BRAT1 gene (PMID 31601247)
- [bisphenol A co-treated with Fulvestrant] results in increased methylation of BRCA1 gene (PMID 31601247)
- [bisphenol S co-treated with Fulvestrant] results in increased methylation of BRCA1 gene (PMID 31601247)
- Fulvestrant inhibits the reaction [beta-hexachlorocyclohexane results in increased expression of BRCA1 mRNA] (PMID 20206645)
- Fulvestrant inhibits the reaction [Dichlorodiphenyl Dichloroethylene results in increased expression of BRCA1 mRNA] (PMID 20206645)
- Fulvestrant inhibits the reaction [Estradiol results in increased expression of BRCA1 mRNA] (PMID 12473173, 20206645, 31646340)
- Fulvestrant inhibits the reaction [o,p'-DDT results in increased expression of BRCA1 mRNA] (PMID 20206645)
- [bisphenol A co-treated with Fulvestrant] results in increased methylation of BRD2 gene (PMID 31601247)
- [bisphenol F co-treated with Fulvestrant] results in increased methylation of BRD4 gene (PMID 31601247)
- [bisphenol S co-treated with Fulvestrant] results in decreased methylation of BRDT gene (PMID 31601247)
- [bisphenol A co-treated with Fulvestrant] results in increased methylation of BRME1 gene (PMID 31601247)
- [bisphenol A co-treated with Fulvestrant] results in increased methylation of BSG gene (PMID 31601247)
- [bisphenol A co-treated with Fulvestrant] results in increased methylation of BST1 gene (PMID 31601247)
- [bisphenol A co-treated with Fulvestrant] results in decreased methylation of BTAF1 gene (PMID 31601247)
- [bisphenol A co-treated with Fulvestrant] results in increased methylation of BTBD18 gene (PMID 31601247)
- [bisphenol A co-treated with Fulvestrant] results in decreased methylation of BTBD9 gene (PMID 31601247)
- [bisphenol A co-treated with Fulvestrant] results in decreased methylation of BTG4 gene (PMID 31601247)
- [bisphenol A co-treated with Fulvestrant] results in decreased methylation of BTLA gene (PMID 31601247)
- [bisphenol A co-treated with Fulvestrant] results in decreased methylation of BTN1A1 gene (PMID 31601247)
- [bisphenol A co-treated with Fulvestrant] results in increased methylation of BTNL2 gene (PMID 31601247)
- [bisphenol F co-treated with Fulvestrant] results in decreased methylation of BTNL2 gene (PMID 31601247)
- [bisphenol A co-treated with Fulvestrant] results in increased methylation of BTNL9 gene (PMID 31601247)
- [bisphenol A co-treated with Fulvestrant] results in increased methylation of BTRC gene (PMID 31601247)
- [Fulvestrant co-treated with Sirolimus] results in decreased expression of BUB1 mRNA (PMID 19016759)
- [Fulvestrant co-treated with Sirolimus] results in decreased expression of BUB1B mRNA (PMID 19016759)
- [bisphenol A co-treated with Fulvestrant] results in increased methylation of BYSL gene (PMID 31601247)
- [bisphenol F co-treated with Fulvestrant] results in increased methylation of C10ORF143 gene (PMID 31601247)
- [bisphenol A co-treated with Fulvestrant] results in increased methylation of C10ORF71 gene (PMID 31601247)
- [bisphenol A co-treated with Fulvestrant] results in increased methylation of C11ORF24 gene (PMID 31601247)
- [bisphenol A co-treated with Fulvestrant] results in increased methylation of C12ORF42 gene (PMID 31601247)
- [bisphenol A co-treated with Fulvestrant] results in decreased methylation of C16ORF87 gene (PMID 31601247)
- [bisphenol A co-treated with Fulvestrant] results in increased methylation of C1ORF105 gene (PMID 31601247)
- [bisphenol A co-treated with Fulvestrant] results in increased methylation of C1ORF116 gene (PMID 31601247)
- [bisphenol A co-treated with Fulvestrant] results in decreased methylation of C1ORF198 gene (PMID 31601247)
- [bisphenol A co-treated with Fulvestrant] results in decreased methylation of C1ORF210 gene (PMID 31601247)
- [bisphenol A co-treated with Fulvestrant] results in increased methylation of C1ORF87 gene (PMID 31601247)
- [bisphenol A co-treated with Fulvestrant] results in increased methylation of C1QTNF6 gene (PMID 31601247)
- [bisphenol A co-treated with Fulvestrant] results in decreased methylation of C1QTNF7 gene (PMID 31601247)
- [bisphenol S co-treated with Fulvestrant] affects the methylation of C1QTNF7 gene (PMID 31601247)
- [bisphenol A co-treated with Fulvestrant] results in increased methylation of C21ORF91-OT1 gene (PMID 31601247)
- [bisphenol A co-treated with Fulvestrant] results in decreased methylation of C2CD4B gene (PMID 31601247)
- [bisphenol F co-treated with Fulvestrant] results in decreased methylation of C2CD4C gene (PMID 31601247)
- arsenite inhibits the reaction [Fulvestrant results in decreased expression of C3 mRNA] (PMID 31646340)
- Cadmium inhibits the reaction [Fulvestrant results in decreased expression of C3 mRNA] (PMID 31646340)
- Estradiol inhibits the reaction [Fulvestrant results in decreased expression of C3 mRNA] (PMID 31646340)
- Fulvestrant inhibits the reaction [arsenite results in decreased expression of C3 mRNA] (PMID 31646340)
- Fulvestrant inhibits the reaction [Cadmium results in decreased expression of C3 mRNA] (PMID 31646340)
- Fulvestrant inhibits the reaction [Estradiol results in decreased expression of C3 mRNA] (PMID 31646340)
- [bisphenol A co-treated with Fulvestrant] affects the methylation of C3ORF70 gene (PMID 31601247)
- [bisphenol A co-treated with Fulvestrant] results in decreased methylation of C5 gene (PMID 31601247)
- [bisphenol S co-treated with Fulvestrant] results in decreased methylation of C6 gene (PMID 31601247)
- [bisphenol F co-treated with Fulvestrant] results in increased methylation of C6ORF132 gene (PMID 31601247)
- [bisphenol S co-treated with Fulvestrant] results in increased methylation of C8ORF34 gene (PMID 31601247)
- [bisphenol F co-treated with Fulvestrant] results in increased methylation of C9ORF50 gene (PMID 31601247)
- [bisphenol A co-treated with Fulvestrant] results in increased methylation of CA12 gene (PMID 31601247)
- Fulvestrant inhibits the reaction [Genistein results in increased expression of CA12 mRNA] (PMID 25136773)
- Fulvestrant promotes the reaction [Dexamethasone inhibits the reaction [Genistein results in increased expression of CA12 mRNA]] (PMID 25136773)
- [bisphenol F co-treated with Fulvestrant] results in increased methylation of CA7 gene (PMID 31601247)
- [bisphenol A co-treated with Fulvestrant] results in decreased methylation of CAAP1 gene (PMID 31601247)
- [bisphenol S co-treated with Fulvestrant] results in increased methylation of CAB39 gene (PMID 31601247)
- [bisphenol S co-treated with Fulvestrant] results in decreased methylation of CABLES2 gene (PMID 31601247)
- [bisphenol F co-treated with Fulvestrant] results in increased methylation of CABP1 gene (PMID 31601247)
- [bisphenol A co-treated with Fulvestrant] results in increased methylation of CACHD1 gene (PMID 31601247)
- [bisphenol A co-treated with Fulvestrant] results in decreased methylation of CACNA1C gene (PMID 31601247)
- [bisphenol A co-treated with Fulvestrant] results in increased methylation of CACNA1D gene (PMID 31601247)
- [bisphenol A co-treated with Fulvestrant] results in increased methylation of CACNA1G gene (PMID 31601247)
- [bisphenol S co-treated with Fulvestrant] results in decreased methylation of CACNA2D3 gene (PMID 31601247)
- [bisphenol A co-treated with Fulvestrant] results in decreased methylation of CACNA2D4 gene (PMID 31601247)
- [bisphenol A co-treated with Fulvestrant] results in decreased methylation of CACNB3 gene (PMID 31601247)
- [bisphenol A co-treated with Fulvestrant] results in increased methylation of CACNG2 gene (PMID 31601247)
- [bisphenol A co-treated with Fulvestrant] results in increased methylation of CACNG5 gene (PMID 31601247)
- Fulvestrant inhibits the reaction [Estradiol results in increased expression of CAD mRNA] (PMID 16675542)
- [bisphenol A co-treated with Fulvestrant] results in increased methylation of CADM1 gene (PMID 31601247)
- [bisphenol A co-treated with Fulvestrant] results in decreased methylation of CADM2 gene (PMID 31601247)
- [bisphenol A co-treated with Fulvestrant] results in increased methylation of CALCR gene (PMID 31601247)
- [bisphenol A co-treated with Fulvestrant] results in increased methylation of CALHM1 gene (PMID 31601247)
- [bisphenol A co-treated with Fulvestrant] results in decreased methylation of CALHM4 gene (PMID 31601247)
- [bisphenol A co-treated with Fulvestrant] results in increased methylation of CALN1 gene (PMID 31601247)
- [bisphenol A co-treated with Fulvestrant] results in decreased methylation of CALR gene (PMID 31601247)
- [bisphenol A co-treated with Fulvestrant] affects the methylation of CAMK1D gene (PMID 31601247)
- [bisphenol A co-treated with Fulvestrant] results in increased methylation of CAMK2D gene (PMID 31601247)
- [bisphenol A co-treated with Fulvestrant] affects the methylation of CAMTA1 gene (PMID 31601247)
- [bisphenol S co-treated with Fulvestrant] results in decreased methylation of CAMTA1 gene (PMID 31601247)
- [bisphenol A co-treated with Fulvestrant] results in decreased methylation of CAMTA2 gene (PMID 31601247)
- 4-(6-bromo-1,3-benzodioxol-5-yl)-3a,4,5,9b-3H-cyclopenta(c)quinoline inhibits the reaction [Fulvestrant promotes the reaction [CAPN1 protein results in increased cleavage of and results in increased activity of CAPN1 protein]] (PMID 24440569)
- Fulvestrant promotes the reaction [CAPN1 protein results in increased cleavage of and results in increased activity of CAPN1 protein] (PMID 24440569)
- GPER1 protein affects the reaction [Fulvestrant promotes the reaction [CAPN1 protein results in increased cleavage of and results in increased activity of CAPN1 protein]] (PMID 24440569)
- [bisphenol S co-treated with Fulvestrant] results in increased methylation of CAPN11 gene (PMID 31601247)
- [bisphenol A co-treated with Fulvestrant] results in increased methylation of CAPNS1 gene (PMID 31601247)
- [bisphenol A co-treated with Fulvestrant] results in increased methylation of CAPRIN2 gene (PMID 31601247)
- [bisphenol S co-treated with Fulvestrant] results in decreased methylation of CAPZB gene (PMID 31601247)
- [bisphenol A co-treated with Fulvestrant] results in increased methylation of CARD18 gene (PMID 31601247)
- [bisphenol A co-treated with Fulvestrant] results in increased methylation of CARHSP1 gene (PMID 31601247)
- [bisphenol F co-treated with Fulvestrant] results in increased methylation of CARINH gene (PMID 31601247)
- arsenite inhibits the reaction [Fulvestrant results in increased expression of CARM1 mRNA] (PMID 31646340)
- Cadmium inhibits the reaction [Fulvestrant results in increased expression of CARM1 mRNA] (PMID 31646340)
- Estradiol inhibits the reaction [Fulvestrant results in increased expression of CARM1 mRNA] (PMID 31646340)
- [bisphenol F co-treated with Fulvestrant] results in increased methylation of CARMIL1 gene (PMID 31601247)
- [bisphenol A co-treated with Fulvestrant] results in increased methylation of CARS1 gene (PMID 31601247)
- [bisphenol A co-treated with Fulvestrant] results in increased methylation of CARS2 gene (PMID 31601247)
- [bisphenol S co-treated with Fulvestrant] results in decreased methylation of CASC15 gene (PMID 31601247)
- [bisphenol A co-treated with Fulvestrant] results in increased methylation of CASC16 gene (PMID 31601247)
- [bisphenol F co-treated with Fulvestrant] results in decreased methylation of CASC3 gene (PMID 31601247)
- [bisphenol A co-treated with Fulvestrant] results in decreased methylation of CASKIN1 gene (PMID 31601247)
- Fulvestrant inhibits the reaction [bisphenol A results in increased expression of CASP1 protein] (PMID 35439536)
- Fulvestrant inhibits the reaction [bisphenol A results in increased expression of CASP3 protein] (PMID 35439536)
- [Estradiol co-treated with Fulvestrant co-treated with 2-(1H-indazol-4-yl)-6-(4-methanesulfonylpiperazin-1-ylmethyl)-4-morpholin-4-ylthieno(3,2-d)pyrimidine] results in increased cleavage of CASP9 protein (PMID 33484789)
- Fulvestrant inhibits the reaction [[aluminum chlorhydrate results in increased abundance of Aluminum] which results in decreased expression of CASP9 protein] (PMID 31945389)
- [N-(2,3-dichloro-4-hydroxyphenyl)-1-methylcyclohexanecarboxamide co-treated with Fulvestrant co-treated with 2-(1H-indazol-4-yl)-6-(4-methanesulfonylpiperazin-1-ylmethyl)-4-morpholin-4-ylthieno(3,2-d)pyrimidine] results in increased cleavage of CASP9 protein (PMID 33484789)
- [bisphenol A co-treated with Fulvestrant] results in increased methylation of CASR gene (PMID 31601247)
- [bisphenol A co-treated with Fulvestrant] affects the methylation of CASZ1 gene (PMID 31601247)
- [bisphenol F co-treated with Fulvestrant] results in decreased methylation of CATSPER4 gene (PMID 31601247)
- [bisphenol S co-treated with Fulvestrant] results in increased methylation of CATSPERB gene (PMID 31601247)
- [bisphenol A co-treated with Fulvestrant] results in decreased methylation of CATSPERE gene (PMID 31601247)
- arsenite inhibits the reaction [Fulvestrant results in decreased expression of CAV1 mRNA] (PMID 31646340)
- [bisphenol A co-treated with Fulvestrant] affects the methylation of CAV1 gene (PMID 31601247)
- Cadmium inhibits the reaction [Fulvestrant results in decreased expression of CAV1 mRNA] (PMID 31646340)
- Estradiol inhibits the reaction [Fulvestrant results in decreased expression of CAV1 mRNA] (PMID 31646340)
- Fulvestrant inhibits the reaction [arsenite results in decreased expression of CAV1 mRNA] (PMID 31646340)
- Fulvestrant inhibits the reaction [Cadmium results in decreased expression of CAV1 mRNA] (PMID 31646340)
- [bisphenol A co-treated with Fulvestrant] results in decreased methylation of CBFA2T3 gene (PMID 31601247)
- [bisphenol A co-treated with Fulvestrant] results in decreased methylation of CBLN2 gene (PMID 31601247)
- [bisphenol A co-treated with Fulvestrant] results in increased methylation of CBR4 gene (PMID 31601247)
- [bisphenol S co-treated with Fulvestrant] results in decreased methylation of CBR4 gene (PMID 31601247)
- [bisphenol S co-treated with Fulvestrant] results in decreased methylation of CBX1 gene (PMID 31601247)
- [bisphenol A co-treated with Fulvestrant] results in decreased methylation of CCDC102B gene (PMID 31601247)
- [bisphenol A co-treated with Fulvestrant] results in decreased methylation of CCDC110 gene (PMID 31601247)
- [bisphenol S co-treated with Fulvestrant] results in decreased methylation of CCDC126 gene (PMID 31601247)
- [bisphenol A co-treated with Fulvestrant] results in increased methylation of CCDC13 gene (PMID 31601247)
- [bisphenol A co-treated with Fulvestrant] results in decreased methylation of CCDC14 gene (PMID 31601247)
- [bisphenol S co-treated with Fulvestrant] results in decreased methylation of CCDC140 gene (PMID 31601247)
- [bisphenol A co-treated with Fulvestrant] results in decreased methylation of CCDC144NL gene (PMID 31601247)
- [bisphenol A co-treated with Fulvestrant] affects the methylation of CCDC148 gene (PMID 31601247)
- [bisphenol A co-treated with Fulvestrant] results in decreased methylation of CCDC171 gene (PMID 31601247)
- [bisphenol A co-treated with Fulvestrant] results in increased methylation of CCDC196 gene (PMID 31601247)
- [bisphenol F co-treated with Fulvestrant] results in decreased methylation of CCDC198 gene (PMID 31601247)
- [bisphenol S co-treated with Fulvestrant] results in decreased methylation of CCDC3 gene (PMID 31601247)
- [bisphenol A co-treated with Fulvestrant] results in increased methylation of CCDC30 gene (PMID 31601247)
- [bisphenol S co-treated with Fulvestrant] results in increased methylation of CCDC30 gene (PMID 31601247)
- [bisphenol A co-treated with Fulvestrant] results in increased methylation of CCDC33 gene (PMID 31601247)
- [bisphenol A co-treated with Fulvestrant] results in increased methylation of CCDC40 gene (PMID 31601247)
- [bisphenol A co-treated with Fulvestrant] results in increased methylation of CCDC57 gene (PMID 31601247)
- [bisphenol A co-treated with Fulvestrant] results in decreased methylation of CCDC6 gene (PMID 31601247)
- [bisphenol A co-treated with Fulvestrant] results in increased methylation of CCDC60 gene (PMID 31601247)
- [bisphenol A co-treated with Fulvestrant] results in increased methylation of CCDC88A gene (PMID 31601247)
- Fulvestrant inhibits the reaction [arsenite results in decreased expression of CCL2 mRNA] (PMID 31646340)
- Fulvestrant inhibits the reaction [bisphenol A inhibits the reaction [IL1A protein results in increased secretion of CCL2 protein]] (PMID 10614622)
- Fulvestrant inhibits the reaction [Cadmium results in decreased expression of CCL2 mRNA] (PMID 31646340)
- Fulvestrant inhibits the reaction [Estradiol inhibits the reaction [IL1A protein results in increased secretion of CCL2 protein]] (PMID 10614622)
- Fulvestrant inhibits the reaction [Estradiol results in decreased activity of CCL2 protein] (PMID 17006379)
- Fulvestrant inhibits the reaction [Estradiol results in decreased expression of CCL2 mRNA] (PMID 31646340)
- Fulvestrant inhibits the reaction [Estrogens, Conjugated (USP) inhibits the reaction [Tetradecanoylphorbol Acetate results in increased expression of CCL2 mRNA]] (PMID 31217279)
- Fulvestrant inhibits the reaction [nonylphenol inhibits the reaction [IL1A protein results in increased secretion of CCL2 protein]] (PMID 10614622)
- Fulvestrant inhibits the reaction [Raloxifene Hydrochloride results in decreased activity of CCL2 protein] (PMID 17006379)
- [bisphenol A co-treated with Fulvestrant] results in increased methylation of CCL28 gene (PMID 31601247)
- [bisphenol A co-treated with Fulvestrant] results in decreased methylation of CCL4 gene (PMID 31601247)
- [bisphenol A co-treated with Fulvestrant] results in decreased methylation of CCN1 gene (PMID 31601247)
- arsenite inhibits the reaction [Fulvestrant results in increased expression of CCN2 mRNA] (PMID 31646340)
- Estradiol inhibits the reaction [Fulvestrant results in increased expression of CCN2 mRNA] (PMID 31646340)
- Fulvestrant inhibits the reaction [Cadmium results in decreased expression of CCN2 mRNA] (PMID 31646340)
- Fulvestrant inhibits the reaction [Estradiol results in increased expression of CCN2 mRNA] (PMID 31646340)
- Cadmium inhibits the reaction [Fulvestrant results in increased expression of CCN5 mRNA] (PMID 31646340)
- Fulvestrant inhibits the reaction [27-hydroxycholesterol results in increased expression of CCN5 mRNA] (PMID 17872378)
- Fulvestrant inhibits the reaction [bisphenol AF results in increased expression of CCN5 mRNA] (PMID 29389661)
- Fulvestrant inhibits the reaction [bisphenol A results in increased expression of CCN5 mRNA] (PMID 29389661)
- Fulvestrant inhibits the reaction [bisphenol S results in increased expression of CCN5 mRNA] (PMID 29389661)
- Fulvestrant inhibits the reaction [Estradiol results in increased expression of CCN5 mRNA] (PMID 10944450, 17872378, 29389661)
- [bisphenol A co-treated with Fulvestrant] results in increased methylation of CCNA1 gene (PMID 31601247)
- [CDK6 affects the susceptibility to Fulvestrant] which affects the expression of CCNA1 protein (PMID 24169358)
- [Fulvestrant co-treated with Sirolimus] results in decreased expression of CCNA2 mRNA (PMID 19016759)
- Fulvestrant promotes the reaction [RB1 protein binds to CCNA2 promoter] (PMID 21367843)
- Fulvestrant promotes the reaction [SIN3B protein binds to CCNA2 promoter] (PMID 21367843)
- RB1 mutant form inhibits the reaction [Fulvestrant promotes the reaction [SIN3B protein binds to CCNA2 promoter]] (PMID 21367843)
- Fulvestrant inhibits the reaction [Estradiol results in increased expression of CCNB1 mRNA] (PMID 17445807)
- Cadmium inhibits the reaction [Fulvestrant results in decreased expression of CCNB2 mRNA] (PMID 31646340)
- [Fulvestrant co-treated with Sirolimus] results in decreased expression of CCNB2 mRNA (PMID 19016759)
- Fulvestrant inhibits the reaction [Cadmium results in decreased expression of CCNB2 mRNA] (PMID 31646340)
- arsenite inhibits the reaction [Fulvestrant results in decreased expression of CCND1 mRNA] (PMID 31646340)
- Estradiol inhibits the reaction [Fulvestrant results in decreased expression of CCND1 mRNA] (PMID 31646340)
- [Fulvestrant co-treated with 2-(1H-indazol-4-yl)-6-(4-methanesulfonylpiperazin-1-ylmethyl)-4-morpholin-4-ylthieno(3,2-d)pyrimidine] inhibits the reaction [Estradiol results in increased expression of CCND1 protein] (PMID 33484789)
- Fulvestrant inhibits the reaction [2,4-dihydroxybenzophenone results in increased expression of CCND1 mRNA] (PMID 23328252)
- Fulvestrant inhibits the reaction [2,4-dihydroxybenzophenone results in increased expression of CCND1 protein] (PMID 23328252)
- Fulvestrant inhibits the reaction [4-tert-octylphenol results in increased expression of CCND1 mRNA] (PMID 24684733)
- Fulvestrant inhibits the reaction [beta-hexachlorocyclohexane results in increased expression of CCND1 mRNA] (PMID 20206645)
- Fulvestrant inhibits the reaction [bisphenol AF results in increased expression of CCND1 protein] (PMID 30590302)
- Fulvestrant inhibits the reaction [bisphenol A results in increased expression of CCND1 protein] (PMID 19361625, 22735500, 28808208)
- Fulvestrant inhibits the reaction [bisphenol F results in increased expression of CCND1 protein] (PMID 28808208)
- Fulvestrant inhibits the reaction [bisphenol S results in increased expression of CCND1 protein] (PMID 28808208, 30684532)
- Fulvestrant inhibits the reaction [Cadmium Chloride results in increased expression of CCND1 mRNA] (PMID 20219890)
- Fulvestrant inhibits the reaction [Cadmium Chloride results in increased expression of CCND1 protein] (PMID 20219890)
- Fulvestrant inhibits the reaction [Cadmium results in increased expression of CCND1 mRNA] (PMID 31646340)
- Fulvestrant inhibits the reaction [cyhalothrin affects the expression of CCND1 mRNA] (PMID 26877835)
- Fulvestrant inhibits the reaction [cypermethrin results in increased expression of CCND1 mRNA] (PMID 26877835)
- Fulvestrant inhibits the reaction [cyprodinil results in increased expression of CCND1 protein] (PMID 26344002)
- Fulvestrant inhibits the reaction [Dichlorodiphenyl Dichloroethylene results in increased expression of CCND1 mRNA] (PMID 20206645)
- Fulvestrant inhibits the reaction [Estradiol results in increased expression of CCND1 mRNA] (PMID 20206645, 23328252, 24684733)
- Fulvestrant inhibits the reaction [Estradiol results in increased expression of CCND1 protein] (PMID 19361625, 20208560, 23328252)
- Fulvestrant inhibits the reaction [FGF2 protein results in increased expression of CCND1 protein] (PMID 20179196)
- Fulvestrant inhibits the reaction [fludioxonil results in increased expression of CCND1 protein] (PMID 27539251)
- Fulvestrant inhibits the reaction [Methoxychlor results in increased expression of CCND1 mRNA] (PMID 24835555)
- Fulvestrant inhibits the reaction [N-(2,3-dichloro-4-hydroxyphenyl)-1-methylcyclohexanecarboxamide results in increased expression of CCND1 protein] (PMID 26344002)
- Fulvestrant inhibits the reaction [nonylphenol results in increased expression of CCND1 mRNA] (PMID 27260121)
- Fulvestrant inhibits the reaction [o,p'-DDT results in increased expression of CCND1 mRNA] (PMID 20206645)
- Fulvestrant inhibits the reaction [tetrachlorodian results in increased expression of CCND1 protein] (PMID 33582643)
- Fulvestrant inhibits the reaction [Triclosan results in increased expression of CCND1 mRNA] (PMID 24684733, 24835555)
- [bisphenol A co-treated with Fulvestrant] results in decreased methylation of CCND3 gene (PMID 31601247)
- [bisphenol F co-treated with Fulvestrant] results in increased methylation of CCND3 gene (PMID 31601247)
- [2-(1H-indazol-4-yl)-6-(4-methanesulfonylpiperazin-1-ylmethyl)-4-morpholin-4-ylthieno(3,2-d)pyrimidine co-treated with Fulvestrant] inhibits the reaction [N-(2,3-dichloro-4-hydroxyphenyl)-1-methylcyclohexanecarboxamide results in increased expression of CCNE1 protein] (PMID 33484789)
- 2-(1H-indazol-4-yl)-6-(4-methanesulfonylpiperazin-1-ylmethyl)-4-morpholin-4-ylthieno(3,2-d)pyrimidine promotes the reaction [Fulvestrant inhibits the reaction [Estradiol results in increased expression of CCNE1 protein]] (PMID 33484789)
- Fulvestrant inhibits the reaction [bisphenol A results in increased expression of CCNE1 protein] (PMID 28808208)
- Fulvestrant inhibits the reaction [bisphenol F results in increased expression of CCNE1 protein] (PMID 28808208)
- Fulvestrant inhibits the reaction [bisphenol S results in increased expression of CCNE1 protein] (PMID 28808208)
- Fulvestrant inhibits the reaction [cyprodinil results in increased expression of CCNE1 protein] (PMID 26344002)
- Fulvestrant inhibits the reaction [Estradiol results in increased expression of CCNE1 protein] (PMID 26344002, 27539251, 33484789)
- Fulvestrant inhibits the reaction [fludioxonil results in increased expression of CCNE1 protein] (PMID 27539251)
- Fulvestrant inhibits the reaction [N-(2,3-dichloro-4-hydroxyphenyl)-1-methylcyclohexanecarboxamide results in increased expression of CCNE1 protein] (PMID 26344002, 33484789)
- [Fulvestrant co-treated with Sirolimus] results in decreased expression of CCNE2 mRNA (PMID 19016759)
- [bisphenol A co-treated with Fulvestrant] results in decreased methylation of CCNJL gene (PMID 31601247)
- [bisphenol A co-treated with Fulvestrant] results in decreased methylation of CCNL2 gene (PMID 31601247)
- [bisphenol A co-treated with Fulvestrant] results in decreased methylation of CCNY gene (PMID 31601247)
- [bisphenol S co-treated with Fulvestrant] results in decreased methylation of CCSAP gene (PMID 31601247)
- [bisphenol A co-treated with Fulvestrant] results in decreased methylation of CCSER1 gene (PMID 31601247)
- [bisphenol A co-treated with Fulvestrant] results in increased methylation of CD151 gene (PMID 31601247)
- [bisphenol A co-treated with Fulvestrant] results in increased methylation of CD244 gene (PMID 31601247)
- [bisphenol A co-treated with Fulvestrant] results in decreased methylation of CD28 gene (PMID 31601247)
- [bisphenol A co-treated with Fulvestrant] results in decreased methylation of CD300C gene (PMID 31601247)
- [bisphenol A co-treated with Fulvestrant] results in increased methylation of CD34 gene (PMID 31601247)
- [bisphenol A co-treated with Fulvestrant] results in increased methylation of CD36 gene (PMID 31601247)
- [bisphenol A co-treated with Fulvestrant] affects the methylation of CD38 gene (PMID 31601247)
- [bisphenol A co-treated with Fulvestrant] results in increased methylation of CD55 gene (PMID 31601247)
- [bisphenol A co-treated with Fulvestrant] results in increased methylation of CD6 gene (PMID 31601247)
- [bisphenol S co-treated with Fulvestrant] results in decreased methylation of CD69 gene (PMID 31601247)
